Shoot gravitropism: development, growth, and architecture of shoot in response to gravity

Organism: Oryza sativa
Source: Plant Reactome R-OSA-9924422; GO: gravitropism (GO:0009630)

Part of: Gravitropism under normal or artificial gravity environments
Sub-pathways:
- Gravity sensing and statolith sedimentation
- Strigolactone signaling
- Strigolactone-mediated axillary bud dormancy and suppression of tillering
- Shoot (tiller) formation and regulation of tiller angle
- Regulation of lemma joint development and leaf angle by cytokinin

Members (sub-pathways included) (60): A0A0P0XGC2, ACT1, ACT3, ACT7, APG, Act, BRXL1, BRXL2, BZR1, BZR2, BZR4, CCD7, CCD8A, CCD8B, CKX3, CYP714D1, D14, D27, D3, D53, EXPA33, EXPB5, FH5, GI, HOX1, HOX12, HOX28, HSFA2D, LA1, LIC, LOC4343793, LOC_Os01g50520, LOC_Os01g50530, LOC_Os01g50570, LOC_Os01g50580, MADS57, NCED1, ONAC106, Os01g0701500, Os01g0964133, Os02g0221900, Os05g0106600, Os05g0438800, Os07g0153600, Os12g0163700, PHYB, PIL15, PIN2, Q0D3I7, SAUR39, SPL14, TAC1, TB1, TPR1, TPR2, TPR3, UBC5A, UBC5B, VLN2, WOX6
Oryza sativa Indica Group genes: LPA1